A lipid-related gene of Homo sapiens (LIPID MAPS Proteome Database).

EC Number: 1.14.14.1
Summary: This gene encodes a member of the cytochrome P450 superfamily of enzymes, which participate in drug metabolism and the synthesis of cholesterol, steroids and other lipids. This enzyme hydroxylates testosterone and dehydroepiandrosterone 3-sulphate, which is involved in the formation of estriol during pregnancy. This gene is part of a cluster of related genes on chromosome 7q21.1. Naturally-occurring readthrough transcription occurs between this gene and the downstream CYP3AP1 pseudogene and is represented by GeneID:100861540. [provided by RefSeq, Apr 2014]
Catalytic Activity: RH + reduced flavoprotein + O(2) = ROH + oxidized flavoprotein + H(2)O.
Cofactor: Name=heme; Xref=ChEBI
Function: Cytochromes P450 are a group of heme-thiolate monooxygenases. In liver microsomes, this enzyme is involved in an NADPH-dependent electron transport pathway. It oxidizes a variety of structurally unrelated compounds, including steroids, fatty acids, and xenobiotics.
Induction: P450 can be induced to high levels in liver and other tissues by various foreign compounds, including drugs, pesticides, and carcinogens.
Similarity: Belongs to the cytochrome P450 family.
Subcellular Location: Endoplasmic reticulum membrane; Peripheral membrane protein. Microsome membrane; Peripheral membrane protein.
KEGG pathways: Chemical carcinogenesis; Retinol metabolism; Steroid hormone biosynthesis
GO function: aromatase activity (IEA); heme binding (IEA); iron ion binding (IEA); monooxygenase activity (ISS); oxygen binding (TAS)
GO process: small molecule metabolic process (TAS); xenobiotic metabolic process (TAS)
GO component: endoplasmic reticulum membrane (TAS)
Domains: Cytochrome P450; Cytochrome P450, E-class, CYP3A; Cytochrome P450, E-class, group II; Cytochrome P450, conserved site

Name of this entry: CYP3A7, cytochrome P450, family 3, subfamily A, polypeptide 7 (Homo sapiens).